Organism: Helicobacter pylori (strain ATCC 700392 / 26695) (Campylobacter pylori)

Sub-pathway: carbamoyl phosphate from bicarbonate
Step 1 of 1: Carbamoyl phosphate synthase small chain, gene carA (HP_1237), UniProt O25835, EC 6.3.5.5
  hydrogencarbonate + L-glutamine + 2 ATP + H2O = carbamoyl phosphate + L-glutamate + 2 ADP + phosphate + 2 H(+) [RHEA:18633]
  L-glutamine + H2O = L-glutamate + NH4(+) [RHEA:15889]
  Evidence for the pathway: by sequence model
Step 1 of 1: Carbamoyl phosphate synthase large chain, gene carB (HP_0919), UniProt O25577, EC 6.3.4.16, 6.3.5.5
  hydrogencarbonate + L-glutamine + 2 ATP + H2O = carbamoyl phosphate + L-glutamate + 2 ADP + phosphate + 2 H(+) [RHEA:18633]
  hydrogencarbonate + NH4(+) + 2 ATP = carbamoyl phosphate + 2 ADP + phosphate + 2 H(+) [RHEA:18029]
  Cofactors: Mg(2+), Mn(2+)
  Function: Large subunit of the glutamine-dependent carbamoyl phosphate synthetase (CPSase). CPSase catalyzes the formation of carbamoyl phosphate from the ammonia moiety of glutamine, carbonate, and phosphate donated by ATP, constituting the first step of 2 biosynthetic pathways, one leading to arginine and/or urea and the other to pyrimidine nucleotides. The large subunit (synthetase) binds the substrates ammonia (free or transferred from glutamine from the small subunit), hydrogencarbonate and ATP and carries out an ATP-coupled ligase reaction, activating hydrogencarbonate by forming carboxy phosphate which reacts with ammonia to form carbamoyl phosphate.
  Evidence for the pathway: by sequence model

Pathway: L-arginine biosynthesis (amino-acid biosynthesis) in Helicobacter pylori (strain ATCC 700392 / 26695) (Campylobacter pylori).
